Rcor2: innate immunity interactions
Curated in InnateDB. Organism: Mus musculus.

- Rcor2 interacts with Nos2 (physical association; Nos2 dna). chromatin immunoprecipitation assay, microglial cell, brain, PMID 25858541